A compound

Properties
Formula: C4H9Cl2N
Exact mass: 141.0112
Mol weight: 142.02

Reactions
Carboxyphosphamide <=> this compound (R08284)

Pathways
Drug metabolism - cytochrome P450 (map00982)

This compound is Nornitrogen mustard.
KEGG compound C16552

Cross-references
CAS: 334-22-5
PubChem: 51090881
ChEBI: 37599
J-GLOBAL: J126.297A
